Pathway figure: Molecular Pathogenesis of Psoriasis and Biomarkers Reflecting Disease Activity
Paper: Molecular Pathogenesis of Psoriasis and Biomarkers Reflecting Disease Activity. Masaru Honma, et al. J Clin Med. 2021 Aug;10(15):3199. PMC8346978, F2
Candidate Homo sapiens genes, from OCR of the figure and alias matching: TNF, CCR2, NLRP3, ATM, CCL2
Candidate Mus musculus genes, from OCR of the figure and alias matching: Tnf, Ccr2, Tlr4, Nlrp3, Atm, Ccl2

Caption: Close correlation between psoriasis and adipose tissue. Adipokines and proinflammatory cytokines derived from white adipose tissue (WAT) enhance and influence the Th17-mediated inflammatory response. In psoriasis and obesity, balance between proinflammatory adipokines and anti-inflammatory adipokines is dysregulated. In obese WAT, macrophages infiltrate the stromal vascular fraction of WAT via the monocyte chemoattractantprotein-1 (MCP-1)/CCR2 pathway. Adipose tissue macrophages (ATMs) activated via TLR4 stimulation by saturated fatty acids (SFAs) release proinflammatory cytokines, such as TNF and IL-6. SFAs, pathogen-associated molecular patterns (PAMPs), and danger-associated molecular patterns (DAMPs) also activate NLRP3 inflammasomes in ATMs, resulting in the enhanced production of IL-1 and IL-18. These proinflammatory cytokines synergistically work with Th17-derived cytokines to enhance systemic inflammatory responses.
